Ccnh (MGI:MGI:1913921)
GO-CAM causal activity model. Organism: Mus musculus.

Annotated activities:
- Ccnh has cyclin-dependent protein serine/threonine kinase activity [PMID 11319144]
- Ccnh has kinase activity [PMID 11319144]
Other statements:
- Ccnh (located in nucleus (part of male germ cell; part of testis)) [PMID 11319144]